One subsystem of iEC1344_C, a genome-scale metabolic model of Escherichia coli C: 143 reactions and 79 genes.
The model file names no subsystems; reactions are grouped by the subsystem or pathway that their identifiers have in BiGG, VMH, KEGG or MetaCyc, so a group may be only a fragment of its pathway.

- 2',3'-Cyclic UMP + H2O -> 3 UMP + H+ in the periplasm. 2',3'-cyclic-nucleotide phosphodiesterase (UMP) (periplasm) (EC 3.1.4.16), encoded by CpdB [locus_513].
- 3 UMP + H2O -> Phosphate + Uridine in the periplasm. 3'-nucleotidase (UMP) (periplasm) (EC 3.1.3.6), encoded by CpdB [locus_513].
- 2',3'-Cyclic CMP + H2O -> 3 CMP + H+ in the periplasm. 2',3'-cyclic-nucleotide phosphodiesterase (CMP) (periplasm) (EC 3.1.4.16), encoded by CpdB [locus_513].
- 3 CMP + H2O -> Cytidine + Phosphate in the periplasm. 3'-nucleotidase (CMP) (periplasm) (EC 3.1.3.6), encoded by CpdB [locus_513].
- 2',3'-Cyclic AMP + H2O -> 3 AMP + H+ in the periplasm. 2',3'-cyclic-nucleotide phosphodiesterase (AMP) (periplasm) (EC 3.1.4.16), encoded by CpdB [locus_513].
- 3 AMP + H2O -> Adenosine + Phosphate in the periplasm. 3'-nucleotidase (AMP) (periplasm) (EC 3.1.3.6), encoded by CpdB [locus_513].
- 2',3'-Cyclic GMP + H2O -> Guanosine 3 phosphate + H+ in the periplasm. 2',3'-cyclic-nucleotide phosphodiesterase (GMP) (periplasm) (EC 3.1.4.16), encoded by CpdB [locus_513].
- Guanosine 3 phosphate + H2O -> Guanosine + Phosphate in the periplasm. 3'-nucleotidase (GMP) (periplasm) (EC 3.1.3.6), encoded by CpdB [locus_513].
- AMP + ATP <-> 2 ADP in the cytosol. Adenylate kinase (EC 2.7.4.3), encoded by Adk [locus_2298].
- AMP + GTP <-> ADP + GDP in the cytosol. Adentylate kinase (GTP) (EC 2.7.4.10, 2.7.4.4), encoded by Adk [locus_2298].
- ATP -> CAMP + Diphosphate in the cytosol. Adenylate cyclase (EC 4.6.1.1), encoded by CyaA [locus_2790].
- CAMP + H2O -> AMP + H+ in the cytosol. 3',5'-cyclic-nucleotide phosphodiesterase (EC 3.1.4.53, 3.1.4.17), encoded by DosP [locus_3773].
- ADPribose + H2O -> AMP + 2 H+ + Alpha-D-Ribose 5-phosphate in the cytosol. ADPribose diphosphatase (EC 3.6.1.13), encoded by NudE [locus_2342] or NudF [locus_1027].
- AMP + H2O -> Adenine + Alpha-D-Ribose 5-phosphate in the cytosol. AMP nucleosidase (EC 3.2.2.4), encoded by Amn [locus_3384].
- Adenine + H2O + H+ -> Hypoxanthine + Ammonium in the cytosol. Adenine deaminase (EC 3.5.4.2), encoded by Ade [locus_844].
- Hypoxanthine + 5-Phospho-alpha-D-ribose 1-diphosphate -> IMP + Diphosphate in the cytosol. Hypoxanthine phosphoribosyltransferase (Hypoxanthine) (EC 2.4.2.8), encoded by Gpt [locus_4195] or Hpt [locus_679].
- H2O + IMP -> Inosine + Phosphate in the cytosol. 5'-nucleotidase (IMP) (EC 3.1.3.5, 3.1.3.99), encoded by SurE [locus_3128].
- H2O + Inosine -> Hypoxanthine + D-Ribose in the cytosol. Inosine hydrolase (EC 3.2.2.8, 3.2.2.2, 3.2.2.1), encoded by RihC [locus_583].
- H2O + Hypoxanthine + NAD+ -> H+ + NADH + Xanthine in the cytosol. Hypoxanthine dehydrogenase (EC 1.17.1.4), encoded by XdhA [locus_1843] and XdhB [locus_1842] and XdhC [locus_1841].
- H2O + NAD+ + Xanthine -> H+ + NADH + Urate in the cytosol. Xanthine dehydrogenase (EC 1.17.1.4), encoded by XdhA [locus_1843] and XdhB [locus_1842] and XdhC [locus_1841].
- 5-Phospho-alpha-D-ribose 1-diphosphate + Xanthine -> Diphosphate + Xanthosine 5'-phosphate in the cytosol. Xanthine phosphoribosyltransferase (EC 2.4.2.8, 2.4.2.22), encoded by Gpt [locus_4195].
- H2O + Xanthosine 5'-phosphate -> Phosphate + Xanthosine in the cytosol. 5'-nucleotidase (XMP) (EC 3.1.3.5), encoded by SurE [locus_3128].
- H2O + Xanthosine -> D-Ribose + Xanthine in the cytosol. Xanthosine hydrolase (EC 3.2.2.1), encoded by RihC [locus_583].
- H2O + Xanthosine -> D-Ribose + Xanthine in the cytosol. Xanthosine hydrolase (EC 3.2.2.1), encoded by RihC [locus_583] or RihB [locus_3263] or RihA [locus_3886].
- Inosine + Phosphate <-> Hypoxanthine + Alpha-D-Ribose 1-phosphate in the cytosol. Purine-nucleoside phosphorylase (Inosine) (EC 2.4.2.15, 2.4.2.1), encoded by Deleted [deleted] or DeoD [locus_2983].
- Deoxyinosine + Phosphate <-> 2-Deoxy-D-ribose 1-phosphate + Hypoxanthine in the cytosol. Purine-nucleoside phosphorylase (Deoxyinosine) (EC 2.4.2.1, 2.4.2.4), encoded by Deleted [deleted] or DeoD [locus_2983].
- Deoxyuridine + Phosphate <-> 2-Deoxy-D-ribose 1-phosphate + Uracil in the cytosol. Deoxyuridine phosphorylase (EC 2.4.2.3, 2.4.2.1, 2.4.2.4, 2.4.2.2), encoded by DeoA [locus_2985] or DeoD [locus_2983].
- Deoxyadenosine + Phosphate <-> 2-Deoxy-D-ribose 1-phosphate + Adenine in the cytosol. Purine-nucleoside phosphorylase (Deoxyadenosine) (EC 2.4.2.1), encoded by DeoD [locus_2983].
- Deoxyguanosine + Phosphate <-> 2-Deoxy-D-ribose 1-phosphate + Guanine in the cytosol. Purine-nucleoside phosphorylase (Deoxyguanosine) (EC 2.4.2.1, 2.4.2.4), encoded by Deleted [deleted] or DeoD [locus_2983].
- Phosphate + Thymidine <-> 2-Deoxy-D-ribose 1-phosphate + Thymine in the cytosol. Thymidine phosphorylase (EC 2.4.2.4, 2.4.2.2), encoded by DeoA [locus_2985].
- Guanine + H2O + H+ -> Ammonium + Xanthine in the cytosol. Guanine deaminase (EC 3.5.4.3), encoded by GuaD [locus_1826].
- Guanine + 5-Phospho-alpha-D-ribose 1-diphosphate -> GMP + Diphosphate in the cytosol. Guanine phosphoribosyltransferase (EC 2.4.2.8, 2.4.2.7, 2.4.2.22), encoded by Gpt [locus_4195] or Hpt [locus_679].
- ATP + GMP <-> ADP + GDP in the cytosol. Guanylate kinase (GMP:ATP) (EC 2.7.4.8), encoded by Gmk [locus_887].
- GMP + H2O -> Guanosine + Phosphate in the cytosol. 5'-nucleotidase (GMP) (EC 3.1.3.5), encoded by SurE [locus_3128].
- ATP + Guanosine -> ADP + GMP + H+ in the cytosol. Guanosine kinase (EC 2.7.1.73), encoded by Gsk [locus_2301].
- Guanosine + Phosphate <-> Guanine + Alpha-D-Ribose 1-phosphate in the cytosol. Purine-nucleoside phosphorylase (Guanosine) (EC 2.4.2.15, 2.4.2.1), encoded by Deleted [deleted] or DeoD [locus_2983].
- Adenosine + Phosphate <-> Adenine + Alpha-D-Ribose 1-phosphate in the cytosol. Purine-nucleoside phosphorylase (Adenosine) (EC 2.4.2.1), encoded by DeoD [locus_2983].
- Adenine + 5-Phospho-alpha-D-ribose 1-diphosphate -> AMP + Diphosphate in the cytosol. Adenine phosphoribosyltransferase (EC 2.4.2.8, 2.4.2.7), encoded by Apt [locus_2293].
- Phosphate + Uridine <-> Alpha-D-Ribose 1-phosphate + Uracil in the cytosol. Pyrimidine-nucleoside phosphorylase (uracil) (EC 2.4.2.3, 2.4.2.2), encoded by Udp [locus_2828].
- 5,6-dihydrouracil + NAD+ <-> H+ + NADH + Uracil in the cytosol. Dihydrouracil dehydrogenase (NAD) (EC 1.3.1.1), encoded by PreA [locus_3279] and PreB [locus_3280].
- H+ + NADH + O2 + Uracil -> NAD+ + Ureidoacrylate peracid in the cytosol. Pyrimidine oxygenase, encoded by RutA [locus_357] and RutF [locus_352].
- H2O + Ureidoacrylate peracid -> Carbamate + H+ + Peroxyaminoacrylate in the cytosol. Peroxyureidoacrylate hydrolase (EC 3.5.1.110), encoded by RutB [locus_356].
- Carbamate + 2 H+ -> CO2 + Ammonium in the cytosol. Carbamate deaminase (EC 4.2.1.104, 3.5.1.110), spontaneous (no gene).
- NADH + Peroxyaminoacrylate -> 3-Aminoacrylate + H2O + NAD+ in the cytosol. Peroxyaminoacrylate reductase, encoded by RutC [locus_355].
- 3-Aminoacrylate + H2O + H+ -> Malonate semialdehyde + Ammonium in the cytosol. 3-aminoacrylate hydrolase (EC 3.5.1.-), encoded by RutD [locus_354].
- H+ + Malonate semialdehyde + NADPH -> 3-Hydroxypropanoate + NADP+ in the cytosol. Malonic semialdehyde reductase (EC 1.1.1.298, 1.1.1.-), encoded by RutE [locus_353] or YdfG [locus_3503].
- 5-Phospho-alpha-D-ribose 1-diphosphate + Uracil -> Diphosphate + UMP in the cytosol. Uracil phosphoribosyltransferase (EC 2.4.2.9), encoded by Upp [locus_1429].
- H2O + UMP -> Phosphate + Uridine in the cytosol. 5'-nucleotidase (UMP) (EC 3.1.3.5), encoded by SurE [locus_3128] or YjjG [locus_2996].
- GTP + Uridine -> GDP + H+ + UMP in the cytosol. Uridine kinase (GTP:Uridine) (EC 2.7.1.48), encoded by Udk [locus_2139].
- ATP + UMP <-> ADP + UDP in the cytosol. UMP kinase (EC 2.7.4.4, 2.7.4.22, 2.7.4.14), encoded by Cmk [locus_255] or PyrH [locus_730].
- ATP + Inosine -> ADP + H+ + IMP in the cytosol. Insosine kinase (EC 2.7.1.73), encoded by Gsk [locus_2301].
- 2 ATP + H+ -> P1,P4-Bis(5'-adenosyl) tetraphosphate + Diphosphate in the cytosol. Ap4A synthetase (EC 2.7.7), encoded by LysU [locus_427].
- P1,P4-Bis(5'-adenosyl) tetraphosphate + H2O -> 2 ADP + 2 H+ in the cytosol. Ap4A hydrolase (EC 3.6.1.41), encoded by ApaH [locus_605].
- P1,P5-Bis(5'-adenosyl) pentaphosphate + H2O -> ADP + ATP + 2 H+ in the cytosol. Ap5A hydrolase (EC 3.6.1.61), encoded by ApaH [locus_605].
- ATP + H2O + H+ -> ITP + Ammonium in the cytosol. ATP amine hydrolysis (spontaneous) (EC 3.5.4.17, 3.5.4.18), spontaneous (no gene).
- AMP + ITP <-> ADP + IDP in the cytosol. Adentylate kinase (ITP), encoded by Adk [locus_2298].
- H2O + ITP -> H+ + IDP + Phosphate in the cytosol. Nucleoside-triphosphatase (ITP) (EC 3.6.1.5), encoded by RsgA [locus_458] or YjjX [locus_2973].
- H2O + ITP -> H+ + IMP + Diphosphate in the cytosol. Nucleoside triphosphate pyrophosphorylase (itp) (EC 3.6.1.8, 3.6.1.-, 3.6.1.9), encoded by RdgB [locus_1752].
- CMP + H2O -> Cytosine + Alpha-D-Ribose 5-phosphate in the cytosol. CMP nucleosidase (EC 3.2.2.10), no gene assigned.
- Cytosine + H2O + H+ -> Ammonium + Uracil in the cytosol. Cytosine deaminase (EC 3.5.4.1), encoded by CodA [locus_3060].
- ATP + CMP <-> ADP + CDP in the cytosol. Cytidylate kinase (CMP) (EC 2.7.4.25, 2.7.4.14), encoded by Cmk [locus_255].
- ATP + CDP <-> ADP + CTP in the cytosol. Nucleoside-diphosphate kinase (ATP:CDP) (EC 2.7.4.6), encoded by Ndk [locus_3329] or Adk [locus_2298].
- CTP + H2O -> CDP + H+ + Phosphate in the cytosol. Nucleoside-triphosphatase (CTP) (EC 3.6.1.5, 3.6.1.15), encoded by RsgA [locus_458].
- CDP + Reduced thioredoxin -> DCDP + H2O + Oxidized thioredoxin in the cytosol. Ribonucleoside-diphosphate reductase (CDP) (EC 1.17.4.1), encoded by ((NrdA [locus_1394] and NrdB [locus_1393]) and TrxA [locus_2768]) or ((NrdA [locus_1394] and NrdB [locus_1393]) and TrxC [locus_4113]).
- ATP + DCMP <-> ADP + DCDP in the cytosol. Cytidylate kinase (dCMP) (EC 2.7.4.13, 2.7.4.14, 2.7.4.25), encoded by Cmk [locus_255].
- ATP + DCDP <-> ADP + DCTP in the cytosol. Nucleoside-diphosphate kinase (ATP:dCDP) (EC 2.7.4.6), encoded by Adk [locus_2298] or Ndk [locus_3329].
- DCTP + H2O + H+ -> DUTP + Ammonium in the cytosol. DCTP deaminase (EC 3.5.4.13), encoded by Dcd [locus_2138].
- DUTP + H2O -> DUMP + H+ + Diphosphate in the cytosol. DUTP diphosphatase (EC 3.6.1.-, 3.6.1.23, 3.6.1.9), encoded by Dut [locus_897] or NudI [locus_1375].
- DUMP + H2O -> Deoxyuridine + Phosphate in the cytosol. 5'-nucleotidase (dUMP) (EC 3.1.3.5, 3.1.3.89), encoded by YfbR [locus_1335] or SurE [locus_3128] or YjjG [locus_2996].
- ATP + Deoxyuridine -> ADP + DUMP + H+ in the cytosol. Deoxyuridine kinase (ATP:Deoxyuridine) (EC 2.7.1.145, 2.7.1.21), encoded by Tdk [locus_3536].
- DUMP + 5,10-Methylenetetrahydrofolate -> 7,8-Dihydrofolate + DTMP in the cytosol. Thymidylate synthase (EC 2.1.1.45), encoded by ThyA [locus_2732].
- ATP + DTMP <-> ADP + DTDP in the cytosol. DTMP kinase (EC 2.7.4.13, 2.7.4.12, 2.7.4.9), encoded by Tmk [locus_1208].
- ATP + DTDP <-> ADP + DTTP in the cytosol. Nucleoside-diphosphate kinase (ATP:dTDP) (EC 2.7.4.6), encoded by Adk [locus_2298] or Ndk [locus_3329].
- DTTP + H2O -> DTMP + H+ + Diphosphate in the cytosol. Nucleoside triphosphate pyrophosphorylase (dttp) (EC 3.6.1.19, 3.6.1.9), encoded by MazG [locus_2684] or NudI [locus_1375].
- DTMP + H2O -> Phosphate + Thymidine in the cytosol. 5'-nucleotidase (dTMP) (EC 3.1.3.35, 3.1.3.89, 3.1.3.5), encoded by YfbR [locus_1335] or SurE [locus_3128] or YjjG [locus_2996].
- ATP + Thymidine -> ADP + DTMP + H+ in the cytosol. Thymidine kinase (ATP:thymidine) (EC 2.7.1.145, 2.7.1.21), encoded by Tdk [locus_3536].
- ATP + DUDP <-> ADP + DUTP in the cytosol. Nucleoside-diphosphate kinase (ATP:dUDP) (EC 2.7.4.6), encoded by Ndk [locus_3329] or Adk [locus_2298].
- DCTP + H2O -> DCMP + H+ + Diphosphate in the cytosol. Nucleoside triphosphate pyrophosphorylase (dctp) (EC 3.6.1.9, 3.6.1.12, 3.6.1.65), encoded by MazG [locus_2684] or NudI [locus_1375] or NudG [locus_2591].
- DCMP + H2O -> Deoxycytidine + Phosphate in the cytosol. 5'-nucleotidase (dCMP) (EC 3.1.3.5, 3.1.3.89), encoded by SurE [locus_3128] or YfbR [locus_1335].
- Deoxycytidine + H2O + H+ -> Deoxyuridine + Ammonium in the cytosol. Deoxycytidine deaminase (EC 3.5.4.5), encoded by Cdd [locus_3283].
- CDP + Glutaredoxin (reduced) -> DCDP + Glutaredoxin (oxidized) + H2O in the cytosol. Ribonucleoside-diphosphate reductase (CDP) (glutaredoxin), encoded by (GrxA [locus_193] and (NrdE [locus_3197] and NrdF [locus_3196])) or (GrxC [locus_925] and (NrdE [locus_3197] and NrdF [locus_3196])) or (GrxD [locus_1938] and (NrdE [locus_3197] and NrdF [locus_3196])) or (GrxB [locus_1243] and (NrdE [locus_3197] and NrdF [locus_3196])).
- CTP + H2O -> CMP + H+ + Diphosphate in the cytosol. Nucleoside triphosphate pyrophosphorylase (ctp) (EC 3.6.1.8, 3.6.1.9, 3.6.1.65), encoded by NudG [locus_2591] or MazG [locus_2684].
- CTP + 2 Flavodoxin reduced + 2 H+ -> DCTP + 2 Flavodoxin semi oxidized + H2O in the cytosol. Ribonucleoside-triphosphate reductase (CTP) (flavodoxin), encoded by (FldA [locus_3575] and Fpr [locus_2055] and NrdD [locus_535] and NrdG [locus_534]) or (FldB [locus_1813] and Fpr [locus_2055] and NrdD [locus_535] and NrdG [locus_534]) or (FldA [locus_3575] and NrdD [locus_535]) or (FldB [locus_1813] and NrdD [locus_535]).
- CTP + Flavodoxin (reduced) - obsolete -> DCTP + Flavodoxin (oxidized) - obsolete + H2O in the cytosol. Ribonucleoside-triphosphate reductase (CTP) (flavodoxin), encoded by (FldB [locus_1813] and NrdD [locus_535]) or (FldA [locus_3575] and Fpr [locus_2055] and NrdD [locus_535] and NrdG [locus_534]) or (FldA [locus_3575] and NrdD [locus_535]) or (FldB [locus_1813] and Fpr [locus_2055] and NrdD [locus_535] and NrdG [locus_534]).
- P1,P4-Bis(5'-guanosyl) tetraphosphate + H2O -> 2 GDP + 2 H+ in the cytosol. Gp4G hydrolase, encoded by ApaH [locus_605].
- ATP + GDP <-> ADP + GTP in the cytosol. Nucleoside-diphosphate kinase (ATP:GDP) (EC 2.7.4.6), encoded by Adk [locus_2298] or Ndk [locus_3329].
- ATP + UDP <-> ADP + UTP in the cytosol. Nucleoside-diphosphate kinase (ATP:UDP) (EC 2.7.4.6), encoded by Adk [locus_2298] or Ndk [locus_3329].
- H2O + UTP -> H+ + Diphosphate + UMP in the cytosol. Nucleoside triphosphate pyrophosphorylase (utp) (EC 3.6.1.8, 3.6.1.9), encoded by MazG [locus_2684].
- 2 Flavodoxin reduced + 2 H+ + UTP -> DUTP + 2 Flavodoxin semi oxidized + H2O in the cytosol. Ribonucleoside-triphosphate reductase (UTP) (flavodoxin), encoded by (FldA [locus_3575] and Fpr [locus_2055] and NrdD [locus_535] and NrdG [locus_534]) or (FldB [locus_1813] and Fpr [locus_2055] and NrdD [locus_535] and NrdG [locus_534]) or (FldA [locus_3575] and NrdD [locus_535]) or (FldB [locus_1813] and NrdD [locus_535]).
- Flavodoxin (reduced) - obsolete + UTP -> DUTP + Flavodoxin (oxidized) - obsolete + H2O in the cytosol. Ribonucleoside-triphosphate reductase (UTP) (flavodoxin), encoded by (FldA [locus_3575] and Fpr [locus_2055] and NrdD [locus_535] and NrdG [locus_534]) or (FldB [locus_1813] and NrdD [locus_535]) or (FldA [locus_3575] and NrdD [locus_535]) or (FldB [locus_1813] and Fpr [locus_2055] and NrdD [locus_535] and NrdG [locus_534]).
- H2O + Xanthosine 5'-phosphate -> Phosphate + Xanthosine in the periplasm. 5'-nucleotidase (XMP) (EC 3.1.3.5), encoded by UshA [locus_2304] or AphA [locus_3792].
- H2O + IMP -> Inosine + Phosphate in the periplasm. 5'-nucleotidase (IMP) (EC 3.1.3.5, 3.1.3.99), encoded by UshA [locus_2304] or AphA [locus_3792].
- DIMP C10H12N4O7P + H2O -> Deoxyinosine + Phosphate in the periplasm. 5'-nucleotidase (dIMP) (periplasm), encoded by UshA [locus_2304] or AphA [locus_3792].
- DUMP + H2O -> Deoxyuridine + Phosphate in the periplasm. 5'-nucleotidase (dUMP) (EC 3.1.3.5, 3.1.3.89), encoded by UshA [locus_2304] or AphA [locus_3792].
- H2O + UMP -> Phosphate + Uridine in the periplasm. 5'-nucleotidase (UMP) (EC 3.1.3.5), encoded by UshA [locus_2304] or AphA [locus_3792].
- DCMP + H2O -> Deoxycytidine + Phosphate in the periplasm. 5'-nucleotidase (dCMP) (EC 3.1.3.5, 3.1.3.89), encoded by UshA [locus_2304] or AphA [locus_3792].
- CMP + H2O -> Cytidine + Phosphate in the cytosol. 5'-nucleotidase (CMP) (EC 3.1.3.5, 3.1.3.91), encoded by SurE [locus_3128].
- Cytidine + H2O + H+ -> Ammonium + Uridine in the cytosol. Cytidine deaminase (EC 3.5.4.5), encoded by Cdd [locus_3283].
- Cytidine + GTP -> CMP + GDP + H+ in the cytosol. Cytidine kinase (GTP) (EC 2.7.1.48, 2.7.1.213), encoded by Udk [locus_2139].
- CMP + H2O -> Cytidine + Phosphate in the periplasm. 5'-nucleotidase (CMP) (EC 3.1.3.5, 3.1.3.91), encoded by UshA [locus_2304] or AphA [locus_3792].
- DTMP + H2O -> Phosphate + Thymidine in the periplasm. 5'-nucleotidase (dTMP) (EC 3.1.3.35, 3.1.3.89, 3.1.3.5), encoded by UshA [locus_2304] or AphA [locus_3792].
- ATP + H+ + Nicotinate D-ribonucleotide <-> Deamino-NAD+ + Diphosphate in the cytosol. Nicotinate-nucleotide adenylyltransferase (EC 2.7.7.18, 2.7.7.1), encoded by NadD [locus_3897].
- DAMP + H2O -> Deoxyadenosine + Phosphate in the periplasm. 5'-nucleotidase (dAMP) (EC 3.1.3.5, 3.1.3.89), encoded by UshA [locus_2304] or AphA [locus_3792].
- AMP + H2O -> Adenosine + Phosphate in the cytosol. 5'-nucleotidase (AMP) (EC 3.1.3.5), encoded by SurE [locus_3128].
- Adenosine + H2O + H+ -> Inosine + Ammonium in the cytosol. Adenosine deaminase (EC 3.5.4.4), encoded by Add [locus_1908].
- Adenosine + ATP -> ADP + AMP + H+ in the cytosol. Adenosine kinase (EC 2.7.1.74, 2.7.1.20), encoded by Adk [locus_2298].
- AMP + H2O -> Adenosine + Phosphate in the periplasm. 5'-nucleotidase (AMP) (EC 3.1.3.5), encoded by UshA [locus_2304] or AphA [locus_3792].
- DGMP + H2O -> Deoxyguanosine + Phosphate in the periplasm. 5'-nucleotidase (dGMP) (EC 3.1.3.5, 3.1.3.89), encoded by UshA [locus_2304] or AphA [locus_3792].
- GMP + H2O -> Guanosine + Phosphate in the periplasm. 5'-nucleotidase (GMP) (EC 3.1.3.5), encoded by UshA [locus_2304] or AphA [locus_3792].
- GTP + H2O -> GDP + H+ + Phosphate in the cytosol. Nucleoside-triphosphatase (GTP) (EC 3.6.1.5, 3.6.5.5, 3.6.1.15, 3.6.5.3, 3.6.5.1, 3.6.5.2, 3.6.5.6, 3.6.5.4), encoded by RsgA [locus_458].
- GTP + H2O -> GDP + H+ + Phosphate in the periplasm. Nucleoside-triphosphatase (GTP) (periplasm) (EC 3.6.1.5, 3.6.5.5, 3.6.1.15, 3.6.5.3, 3.6.5.1, 3.6.5.2, 3.6.5.6, 3.6.5.4), encoded by AppA [locus_326].
- GTP + H2O -> GMP + H+ + Diphosphate in the cytosol. Nucleoside triphosphate pyrophosphorylase (gtp) (EC 3.6.1.8, 3.6.1.-, 3.6.1.9), encoded by MutT [locus_655] or MazG [locus_2684].
- ATP + H2O -> AMP + H+ + Diphosphate in the cytosol. Nucleoside triphosphate pyrophosphorylase (atp) (EC 3.6.1.8, 3.6.1.9), encoded by MazG [locus_2684].
- GTP + H2O -> Guanosine + Inorganic triphosphate in the cytosol. Nucleoside triphosphate tripolyhydrolase, encoded by Dgt [locus_719].
- GTP + H2O + H+ -> Ammonium + XTP in the cytosol. GTP amine hydrolysis (spontaneous), spontaneous (no gene).
- H2O + XTP -> H+ + Phosphate + XDP in the cytosol. Nucleoside-triphosphatase (XTP) (EC 3.6.1), encoded by YjjX [locus_2973].
- H2O + XTP -> H+ + Diphosphate + Xanthosine 5'-phosphate in the cytosol. Nucleoside triphosphate pyrophosphorylase (xtp) (EC 3.6.1.66, 3.6.1.-), encoded by RdgB [locus_1752].
- GTP -> 3',5'-Cyclic GMP + Diphosphate in the cytosol. Guanylate cyclase (EC 4.6.1.2, 4.6.1.1), no gene assigned.
- 3',5'-Cyclic GMP + H2O -> GMP + H+ in the cytosol. 3',5'-cyclic-nucleotide phosphodiesterase (EC 3.1.4.35, 3.1.4.17), encoded by DosP [locus_3773].
- ADP + Reduced thioredoxin -> DADP + H2O + Oxidized thioredoxin in the cytosol. Ribonucleoside-diphosphate reductase (ADP) (EC 1.17.4.1), encoded by ((NrdA [locus_1394] and NrdB [locus_1393]) and TrxC [locus_4113]) or ((NrdA [locus_1394] and NrdB [locus_1393]) and TrxA [locus_2768]).
- ATP + DAMP <-> ADP + DADP in the cytosol. Deoxyadenylate kinase (EC 2.7.4.11, 2.7.4.13, 2.7.4.3), encoded by Adk [locus_2298].
- ATP + DADP <-> ADP + DATP in the cytosol. Nucleoside-diphosphate kinase (ATP:dADP) (EC 2.7.4.6), encoded by Adk [locus_2298] or Ndk [locus_3329].
- DATP + H2O + H+ -> DITP(4-) + Ammonium in the cytosol. DATP amine hydrolysis (spontaneous), spontaneous (no gene).
- DITP(4-) + H2O -> DIDP; 2'-deoxyinosine-5'-diphosphate(3-) + H+ + Phosphate in the cytosol. Nucleoside-triphosphatase (dITP), encoded by YjjX [locus_2973].
- DITP(4-) + H2O -> DIMP C10H12N4O7P + H+ + Diphosphate in the cytosol. Nucleoside triphosphate pyrophosphorylase (ditp) (EC 3.6.1.66, 3.6.1.-), encoded by RdgB [locus_1752].
- DIMP C10H12N4O7P + H2O -> Deoxyinosine + Phosphate in the cytosol. 5'-nucleotidase (dIMP), encoded by YfbR [locus_1335] or SurE [locus_3128].
- DATP + H2O -> DAMP + H+ + Diphosphate in the cytosol. Nucleoside triphosphate pyrophosphorylase (datp) (EC 3.6.1.19, 3.6.1.9), encoded by MazG [locus_2684] or NudB [locus_2501].
- DAMP + H2O -> Deoxyadenosine + Phosphate in the cytosol. 5'-nucleotidase (dAMP) (EC 3.1.3.5, 3.1.3.89), encoded by YfbR [locus_1335] or SurE [locus_3128].
- Deoxyadenosine + H2O + H+ -> Deoxyinosine + Ammonium in the cytosol. Deoxyadenosine deaminase (EC 3.5.4.4), encoded by Add [locus_1908].
- ADP + Glutaredoxin (reduced) -> DADP + Glutaredoxin (oxidized) + H2O in the cytosol. Ribonucleoside-diphosphate reductase (ADP) (glutaredoxin), encoded by (GrxB [locus_1243] and (NrdE [locus_3197] and NrdF [locus_3196])) or (GrxC [locus_925] and (NrdE [locus_3197] and NrdF [locus_3196])) or (GrxD [locus_1938] and (NrdE [locus_3197] and NrdF [locus_3196])) or (GrxA [locus_193] and (NrdE [locus_3197] and NrdF [locus_3196])).
- GDP + Reduced thioredoxin -> DGDP + H2O + Oxidized thioredoxin in the cytosol. Ribonucleoside-diphosphate reductase (GDP) (EC 1.17.4.1), encoded by ((NrdA [locus_1394] and NrdB [locus_1393]) and TrxA [locus_2768]) or ((NrdA [locus_1394] and NrdB [locus_1393]) and TrxC [locus_4113]).
- ATP + DGMP <-> ADP + DGDP in the cytosol. Deoxyguanylate kinase (dGMP:ATP) (EC 2.7.4.13, 2.7.4.12, 2.7.4.8), encoded by Gmk [locus_887].
- ATP + DGDP <-> ADP + DGTP in the cytosol. Nucleoside-diphosphate kinase (ATP:dGDP) (EC 2.7.4.6), encoded by Adk [locus_2298] or Ndk [locus_3329].
- DGTP + H2O -> DGMP + H+ + Diphosphate in the cytosol. Nucleoside triphosphate pyrophosphorylase (dgtp) (EC 3.6.1.-, 3.6.1.19, 3.6.1.9), encoded by MutT [locus_655] or MazG [locus_2684].
- DGMP + H2O -> Deoxyguanosine + Phosphate in the cytosol. 5'-nucleotidase (dGMP) (EC 3.1.3.5, 3.1.3.89), encoded by YfbR [locus_1335] or SurE [locus_3128].
- DGTP + H2O -> Deoxyguanosine + Inorganic triphosphate in the cytosol. Nucleoside triphosphate tripolyhydrolase (EC 3.1.5.1), encoded by Dgt [locus_719].
- GDP + Glutaredoxin (reduced) -> DGDP + Glutaredoxin (oxidized) + H2O in the cytosol. Ribonucleoside-diphosphate reductase (GDP) (glutaredoxin), encoded by (GrxA [locus_193] and (NrdE [locus_3197] and NrdF [locus_3196])) or (GrxC [locus_925] and (NrdE [locus_3197] and NrdF [locus_3196])) or (GrxB [locus_1243] and (NrdE [locus_3197] and NrdF [locus_3196])) or (GrxD [locus_1938] and (NrdE [locus_3197] and NrdF [locus_3196])).
- Reduced thioredoxin + UDP -> DUDP + H2O + Oxidized thioredoxin in the cytosol. Ribonucleoside-diphosphate reductase (UDP) (EC 1.17.4.1), encoded by ((NrdA [locus_1394] and NrdB [locus_1393]) and TrxA [locus_2768]) or ((NrdA [locus_1394] and NrdB [locus_1393]) and TrxC [locus_4113]).
- Glutaredoxin (reduced) + UDP -> DUDP + Glutaredoxin (oxidized) + H2O in the cytosol. Ribonucleoside-diphosphate reductase (UDP) (glutaredoxin), encoded by (GrxA [locus_193] and (NrdE [locus_3197] and NrdF [locus_3196])) or (GrxB [locus_1243] and (NrdE [locus_3197] and NrdF [locus_3196])) or (GrxC [locus_925] and (NrdE [locus_3197] and NrdF [locus_3196])) or (GrxD [locus_1938] and (NrdE [locus_3197] and NrdF [locus_3196])).
- ATP + 2 Flavodoxin reduced + 2 H+ -> DATP + 2 Flavodoxin semi oxidized + H2O in the cytosol. Ribonucleoside-triphosphate reductase (ATP) (flavodoxin), encoded by (FldA [locus_3575] and Fpr [locus_2055] and NrdD [locus_535] and NrdG [locus_534]) or (FldB [locus_1813] and Fpr [locus_2055] and NrdD [locus_535] and NrdG [locus_534]) or (FldA [locus_3575] and NrdD [locus_535]) or (FldB [locus_1813] and NrdD [locus_535]).
- 2 Flavodoxin reduced + GTP + 2 H+ -> DGTP + 2 Flavodoxin semi oxidized + H2O in the cytosol. Ribonucleoside-triphosphate reductase (GTP) (flavodoxin), encoded by (FldA [locus_3575] and Fpr [locus_2055] and NrdD [locus_535] and NrdG [locus_534]) or (FldB [locus_1813] and Fpr [locus_2055] and NrdD [locus_535] and NrdG [locus_534]) or (FldA [locus_3575] and NrdD [locus_535]) or (FldB [locus_1813] and NrdD [locus_535]).
- ATP + Flavodoxin (reduced) - obsolete -> DATP + Flavodoxin (oxidized) - obsolete + H2O in the cytosol. Ribonucleoside-triphosphate reductase (ATP) (flavodoxin), encoded by (FldB [locus_1813] and Fpr [locus_2055] and NrdD [locus_535] and NrdG [locus_534]) or (FldB [locus_1813] and NrdD [locus_535]) or (FldA [locus_3575] and NrdD [locus_535]) or (FldA [locus_3575] and Fpr [locus_2055] and NrdD [locus_535] and NrdG [locus_534]).
- Flavodoxin (reduced) - obsolete + GTP -> DGTP + Flavodoxin (oxidized) - obsolete + H2O in the cytosol. Ribonucleoside-triphosphate reductase (GTP) (flavodoxin), encoded by (FldA [locus_3575] and NrdD [locus_535]) or (FldB [locus_1813] and NrdD [locus_535]) or (FldB [locus_1813] and Fpr [locus_2055] and NrdD [locus_535] and NrdG [locus_534]) or (FldA [locus_3575] and Fpr [locus_2055] and NrdD [locus_535] and NrdG [locus_534]).

Genes: CpdB, RutD, Add, Ade, Adk, CyaA, NudE, NudF, Apt, Amn, ApaH, LysU, CodA, Dcd, Cdd, Gmk, Udk, Cmk, Tmk, PreA, PreB, Tdk, DeoA, DeoD, Dut, NudI, Gpt, Hpt, RihC, Gsk, XdhA, XdhB, XdhC, RutE, YdfG, Ndk, YfbR, SurE, YjjG, UshA, AphA, NadD, RsgA, YjjX, AppA, MutT, MazG, RdgB, NudG, NudB, Dgt, GuaD, DosP, Deleted, NrdA, NrdB, TrxC, TrxA, GrxB, NrdE, NrdF, GrxC, GrxD, GrxA, FldA, Fpr, NrdD, NrdG, FldB, Udp, RutA, RutF, ThyA, PyrH, Upp, RutB, RutC, RihB, RihA

Subsystem: Nucleotide Salvage Pathway